Regulator: HOXC6 (homeobox C6)
Species: Homo sapiens
Database: CollecTRI2
Regulator class: DNA-binding transcription factor
Content: signed links from curated resources and from text mining of abstracts (ExTRI2); counts in brackets are statements of an increase or a decrease

Activated targets (17):
- ABCB1 (ATP binding cassette subfamily B member 1): ExTRI2, NTNU Curated (6 up, 0 down); PMID 22907429, 32872293, 27840908
- ADAM8 (ADAM metallopeptidase domain 8): ExTRI2; PMID 33846772
- BCL2 (BCL2 apoptosis regulator): ExTRI2, NTNU Curated (5 up, 0 down); PMID 22896703, 30509141
- CDH2 (cadherin 2): ExTRI2; PMID 30559605
- HOXC5 (homeobox C5): ExTRI2; PMID 1976088, 1346761
- IRS1 (insulin receptor substrate 1): ExTRI2; PMID 37506691
- JUN (Jun proto-oncogene, AP-1 transcription factor subunit): ExTRI2; PMID 31564976
- MIR141 (microRNA 141): ExTRI2; PMID 31629025
- MIR8063 (microRNA 8063): ExTRI2; PMID 35008435
- MIR8064 (microRNA 8064): ExTRI2; PMID 35008435
- MMP9 (matrix metallopeptidase 9): ExTRI2 (3 up, 0 down); PMID 27573865
- MYC (MYC proto-oncogene, bHLH transcription factor): ExTRI2; PMID 31564976
- PDGFRA (platelet derived growth factor receptor alpha): ExTRI2, GEREDB; PMID 18339881
- RPS6KA5 (ribosomal protein S6 kinase A5): ExTRI2 (3 up, 0 down); PMID 37951219
- S100B (S100 calcium binding protein B): ExTRI2, SIGNOR, GEREDB (6 up, 0 down); PMID 17488478
- TP53 (tumor protein p53): ExTRI2; PMID 31564976
- VIM (vimentin): ExTRI2; PMID 30559605

Repressed targets (9):
- CDH1 (cadherin 1): ExTRI2; PMID 30559605
- FOXN2 (forkhead box N2): ExTRI2; PMID 35008435
- HOTAIR (HOX transcript antisense RNA): ExTRI2; PMID 31900716
- HOXB1 (homeobox B1): ExTRI2; PMID 12954718
- IGFBP3 (insulin like growth factor binding protein 3): ExTRI2, TRRUST, GEREDB (0 up, 2 down); PMID 15637592, 18339881
- MME (membrane metalloendopeptidase): ExTRI2, TRRUST (0 up, 2 down); PMID 15637592
- NCAM1 (neural cell adhesion molecule 1): ExTRI2, TFactS, GEREDB, NTNU Curated (2 up, 1 down); PMID 10356360
- PPP2R2B (protein phosphatase 2 regulatory subunit Bbeta): ExTRI2 (0 up, 3 down); PMID 37951219
- WIF1 (Wnt inhibitory factor 1): ExTRI2 (0 up, 2 down); PMID 24213107, 30228024

Targets with no sign in the literature, given a positive sign by the database's default rules (15):
- DKK3 (dickkopf Wnt signaling pathway inhibitor 3): ExTRI2; PMID 24213107
- CEACAM6 (CEA cell adhesion molecule 6): ExTRI2; PMID 30993034
- FGFR2 (fibroblast growth factor receptor 2): ExTRI2, GEREDB; PMID 18339881
- CNTN1 (contactin 1): ExTRI2; PMID 24213107
- MMP2 (matrix metallopeptidase 2): ExTRI2; PMID 30993034, 27573865
- WNT6 (Wnt family member 6): ExTRI2; PMID 30993034
- ISL1 (ISL LIM homeobox 1): GEREDB; PMID 19235717
- CD44 (CD44 molecule (IN blood group)): ExTRI2, NTNU Curated; PMID 18339881
- FOSL1 (FOS like 1, AP-1 transcription factor subunit): ExTRI2; PMID 33024270
- AXL (AXL receptor tyrosine kinase): ExTRI2; PMID 33024270
- KRT13 (keratin 13): ExTRI2; PMID 30993034
- MAPK1 (mitogen-activated protein kinase 1): ExTRI2; PMID 35547861
- SPARC (secreted protein acidic and cysteine rich): ExTRI2; PMID 30993034, 33024270
- CST1 (cystatin SN): ExTRI2; PMID 30993034
- TYMS (thymidylate synthetase): ExTRI2; PMID 33024270
